Organism: Homo sapiens

Regulation collected from pathway and interaction resources:
1. hsa-miR-196a-3p targets the mRNA of [this gene product] [miRDeathDB; PMID 21278745]
2. hsa-miR-196a-5p targets the mRNA of [this gene product] [miRDeathDB; PMID 21278745]
3. hsa-miR-196b* targets the mRNA of [this gene product] [miRDeathDB; PMID 21278745]
4. hsa-miR-196b-5p targets the mRNA of [this gene product] [miRDeathDB; PMID 21278745]

Intercellular roles and location: intracellular, plasma membrane

Target: IRGM
Identifier: A1A4Y4
Protein name: Immunity-related GTPase family M protein